MNXR150044: reaction in the MetaNetX namespace

Reaction: pyruvate (MNXM23) + 5-sulfosalicylic acid (MNXM92035) = (Z)-4-(2-hydroxy-5-sulfonatophenyl)-2-oxobut-3-enoate (MNXM6565) + H2O (WATER)
Not balanced or not checked.

The same reaction in each source database:
- ModelSEED rxn07499: H2O + (Z)-4-(2-Hydroxy-5-sulfonatophenyl)-2-oxo-3-butenoate = Pyruvate + 5-Sulfosalicylate
